MIR155HG (MIR155 host gene (non-protein coding))
Signalling relations curated in SPIKE. Organism: Homo sapiens.

Upstream: SMAD4 activates (+) MIR155HG by transcription regulation [Kong 2008, PMID 18794355]
Downstream: MIR155HG inhibits (-) RHOA [Kong 2008, PMID 18794355]
Downstream: MIR155HG inhibits (-) SPI1 [Vigorito 2007, PMID 18055230]
Downstream: MIR155HG inhibits (-) FADD [Tili 2007, PMID 17911593]
Downstream: MIR155HG inhibits (-) RIPK1 [Tili 2007, PMID 17911593]
Downstream: MIR155HG inhibits (-) IKBKE [Tili 2007, PMID 17911593]
Downstream: MIR155HG inhibits (-) TP53INP1 [Gironella 2007, PMID 17911264]